PROZ: pathway-derived functional interactions
Reactome functional interaction network. Organism: Homo sapiens.

PROZ is acted on by [catalysis] FURIN, GGCX.